Serum paraoxonase/arylesterase 1 (gene PON1, UniProt P27169, HMDBP00091, locus 7q21.3); also called A-esterase 1, Aromatic esterase 1, K-45, PON 1, Serum aryldialkylphosphatase 1

Organism: Homo sapiens
Type: enzyme
EC: 3.1.1.2, 3.1.1.81, 3.1.8.1
Location: Secreted; extracellular space
General function: Involved in arylesterase activity
Specific function: Hydrolyzes the toxic metabolites of a variety of organophosphorus insecticides. Capable of hydrolyzing a broad spectrum of organophosphate substrates and lactones, and a number of aromatic carboxylic acid esters. Mediates an enzymatic protection of low density lipoproteins against oxidative modification and the consequent series of events leading to atheroma formation.
Domains: Arylesterase (PF01731)

Reactions:
A phenyl acetate + Water = a phenol + Acetic acid (experimental data)
An aryl dialkyl phosphate + Water = dialkyl phosphate + an aryl alcohol (experimental data)
An N-acyl-L-homoserine lactone + Water = an N-acyl-L-homoserine (experimental data)
reaction R05421 (experimental data)
reaction R05548 (experimental data)
reaction R06893 (experimental data)

Pathways:
Clopidogrel Action Pathway (SMP00260); Clopidogrel Metabolism Pathway (SMP00610)

Associated metabolites:
Phenol; Atorvastatin; Propyl alcohol; 1-Butanol; Isobutanol; 1-Pentanol; 1-Hexanol; Isopropyl alcohol; Cefazolin (PMID 16600468); Water; Acetic acid; Parathion; Diethylthiophosphate; 4-Nitrophenol; Paraoxon; Diethylphosphate; 4-Hydroxyphenyl acetate; Hydroquinone

Gene Ontology:
Biological process: response to external stimulus; positive regulation of cholesterol efflux; positive regulation of binding; organophosphate catabolic process; carboxylic acid catabolic process; response to toxin; aromatic compound catabolic process; phosphatidylcholine metabolic process; positive regulation of transporter activity
Cellular component: spherical high-density lipoprotein particle
Component: extracellular region
Function: catalytic activity; arylesterase activity; carboxylesterase activity; hydrolase activity; hydrolase activity, acting on ester bonds
Molecular function: phospholipid binding; calcium ion binding; protein homodimerization activity; aryldialkylphosphatase activity; arylesterase activity

References:
PMID 19159218, PMID 14702039, PMID 15489334, PMID 12690205, PMID 16335952, PMID 12853948, PMID 15772423, PMID 1657140, PMID 7916578, PMID 8393742, PMID 8393745, PMID 8812495, PMID 9261565, PMID 8382160, PMID 8292612, PMID 1718413, PMID 1673382, PMID 7638166, PMID 10479665, PMID 14760718, PMID 16531243, PMID 15098021, PMID 8098250, PMID 9661650, PMID 12783936, PMID 18987736